One subsystem of Salb-GEM, a genome-scale metabolic model of Streptomyces albus J1074: 4 reactions and 22 genes.
The model file names no subsystems; reactions are grouped by the subsystem or pathway that their identifiers have in BiGG, VMH, KEGG or MetaCyc, so a group may be only a fragment of its pathway.

- L-2-aminoadipate + 2-Oxoglutarate <=> 2-Oxoadipate + L-Glutamate in the cytoplasm. alpha-aminoadipate aminotransferase;L-2-aminoadipate aminotransferase;2-aminoadipate-2-oxoglutarate aminotransferase (EC 2.6.1.39), encoded by XNR_3538 or XNR_5427. Included by getModelFromHomology
- 2-Oxoadipate + Coenzyme A + Nicotinamide adenine dinucleotide => CO2 + Glutaryl-CoA + Nicotinamide adenine dinucleotide - reduced in the cytoplasm. 2-Oxoadipate:lipoamde 2-oxidoreductase(decarboxylating and acceptor-succinylating) (EC 1.2.4.2, 1.8.1.4, 2.3.1.61), encoded by (XNR_1523 and XNR_4701 and XNR_5676) or (XNR_1523 and XNR_4701 and XNR_0677) or XNR_4702 or (XNR_1523 and XNR_4701 and XNR_4014) or (XNR_1523 and XNR_4701 and XNR_5676) or (XNR_1523 and XNR_4701 and XNR_0677) or XNR_4702 or (XNR_1523 and XNR_4701 and XNR_4014). Included by getModelFromHomology
- Flavin adenine dinucleotide oxidized + Glutaryl-CoA + H+ <=> Crotonoyl-CoA + CO2 + Flavin adenine dinucleotide reduced in the cytoplasm. glutaryl-CoA dehydrogenase (citosol) (EC 1.3.8.6), encoded by XNR_0222 or XNR_4571. Included by getModelFromHomology
- H2O + Nicotinamide adenine dinucleotide + 5-Oxopentanoate => Glutarate + 2 H+ + Nicotinamide adenine dinucleotide - reduced in the cytoplasm. glutarate-semialdehyde:NAD+ oxidoreductase (EC 1.2.1.20), encoded by XNR_0307 or XNR_0363 or XNR_1166 or XNR_1178 or XNR_1185 or XNR_1486 or XNR_3418 or XNR_3817 or XNR_3881 or XNR_4007 or XNR_4663 or XNR_5220. Included by getModelFromHomology

Genes: XNR_1523, XNR_4701, XNR_5676, XNR_0677, XNR_4702, XNR_4014, XNR_3538, XNR_5427, XNR_0222, XNR_4571, XNR_0307, XNR_0363, XNR_1166, XNR_1178, XNR_1185, XNR_1486, XNR_3418, XNR_3817, XNR_3881, XNR_4007, XNR_4663, XNR_5220

Subsystem: Lysine metabolism